Ortholog: fascin 3
KEGG ortholog K17456
Symbol: FSCN3

Functional classification
KEGG Orthology (KO) > Brite Hierarchies > Protein families: signaling and cellular processes > Cytoskeleton proteins
Cytoskeleton proteins > Eukaryotic cytoskeleton proteins > Actin filaments / Microfilaments > Actin-binding proteins > Cross-linking proteins

Genes in model organisms
Homo sapiens (human): FSCN3
Mus musculus (house mouse): Fscn3
Rattus norvegicus (rat): Fscn3

Cross-references
GO: 0051015

References
Hashimoto Y et al. The roles of fascins in health and disease. J Pathol 224:289-300 (2011) PMID:21618240
